Complex: Mitochondrial respiratory chain complex IV
Organism: Drosophila melanogaster
Complex Portal accession: CPX-8620

Terminal oxidase of the electron transport chain in mitochondria. It accepts electrons from cytochrome c to reduce the oxygen to water and pumps two protons from the matrix side to the intermembrane space. Electrons originating from reduced cytochrome c in the intermembrane space are transferred via the dinuclear copper center of mt:CoII and heme A of mt:CoI to the active site in mt:CoI, a binuclear center formed by heme A3 and a second copper atom.. The binuclear center reduces molecular oxygen to 2 water molecules using 4 electrons from cytochrome c in the intermembrane space and 4 protons from the mitochondrial matrix.

Gene Ontology: respiratory chain complex IV (GO:0045277); cytochrome-c oxidase activity (GO:0004129); mitochondrial electron transport, cytochrome c to oxygen (GO:0006123); mitochondrial membrane (GO:0031966)

Components:
copper cation (CHEBI:23378), 2 copies
heme (CHEBI:30413), 2 copies
COX1 (Cytochrome c oxidase subunit 1, UniProt P00399)
COX2 (Cytochrome c oxidase subunit 2, UniProt P00408)
COX3 (Cytochrome c oxidase subunit 3, UniProt P00417)
COX7AL2 (UniProt Q6IHY5)
COX7C (UniProt Q7JW00)
ND-MLRQ (UniProt Q8SYJ2)
COX5A (Cytochrome c oxidase subunit 5A, mitochondrial, UniProt Q94514)
COX7A (Cytochrome c oxidase subunit 7A, mitochondrial, UniProt Q9VHS2)
COX4 (UniProt Q9VIQ8)
COX5B (UniProt Q9VMB9)
cype (UniProt Q9VMS1)
COX8 (UniProt Q9VP19)
COX7B (UniProt Q9VVG5)
COX6B (UniProt Q9VWD1)
levy (UniProt Q9W1N3)

EC: 7.1.1.9
Rhea reactions: RHEA:11436
Evidence: biological system reconstruction evidence based on inference from background scientific knowledge used in manual assertion (ECO:0005547)
References: PMID 35699132